# ydiL to ydiK operon

Organism: Bacillus subtilis 168
Source: SubtiWiki

Genes in order:
1. ydiL (BSU_06010): unknown
2. ydiK (BSU_06000): unknown
